Drug: Sepetaprost (JAN/INN)
KEGG drug D12617
Also called: Setaneo (TN0

Properties:
* Formula: C26H36F2O6
* Exact mass: 482.2480
* Mol weight: 482.56

Efficacy:
* Antiglaucoma, Prostaglandin receptor agonist

Targets:
* PTGFR
* PTGER3

Pathways of the targets:
* Neuroactive ligand-receptor interaction (hsa04080)

Class:
* Hormonal agent
* DG01961  Prostaglandin derivative
* DG01960  Prostaglandin F derivative

Classification:
* Therapeutic category of drugs in Japan > 1  Agents affecting nervous system and sensory organs > 13  Agents affecting sensory organs > 131  Ophthalmic agents > 1319  Others
* Drug groups > Hormonal agent > DG01961  Prostaglandin derivative > DG01960  Prostaglandin F derivative
* Target-based classification of drugs > G Protein-coupled receptors > Rhodopsin family > Prostaglandin > PTGER3
* Target-based classification of drugs > G Protein-coupled receptors > Rhodopsin family > Prostaglandin > PTGFR
* New drug approvals in Japan [br08318.html] > Drugs with new active ingredients
* New drug approvals in the USA, Europe and Japan [br08328.html] > Approval dates by FDA, EMA and PMDA

Comment:
* Therapeutic category: 1319
* Product: D12617<JP>

Cross-references:
* CAS: 1262873-06-2
* PubChem: 497621030
